Reaction: 2 thiosulfate [side 1] + 2-demethylmenaquinone-8 [side 2] = tetrathionate [side 1] + 2-demethylmenaquinol-8 [side 2]
Mass and charge balanced. Transport between compartments.
Compounds:
- thiosulfate (MNXM1094289; chebi:33542), HO3S2, charge -1, SMILES [H]SS(=O)(=O)[O-]
- 2-demethylmenaquinone-8 (MNXM2178; chebi:48455), C50H70O2, charge 0, SMILES CC(C)=CCC/C(C)=C/CC/C(C)=C/CC/C(C)=C/CC/C(C)=C/CC/C(C)=C/CC/C(C)=C/CC/C(C)=C/CC1=CC(=O)C2=CC=CC=C2C1=O
- tetrathionate (MNXM1781; chebi:15226), O6S4, charge -2, SMILES O=S(=O)([O-])SSS(=O)(=O)[O-]
- 2-demethylmenaquinol-8 (MNXM558; chebi:61873), C50H72O2, charge 0, SMILES CC(C)=CCC/C(C)=C/CC/C(C)=C/CC/C(C)=C/CC/C(C)=C/CC/C(C)=C/CC/C(C)=C/CC/C(C)=C/CC1=CC(O)=C2C=CC=CC2=C1O

The same reaction in each source database:
- BiGG: 2-Demethylmenaquinone 8 [cytosol] + 2 H+ [periplasm] + 2 Thiosulfate [periplasm] = 2-Demethylmenaquinol 8 [cytosol] + Tetrathionate [periplasm]

Names: Tetrathionate Dehydrogenase Demethylmenaquinol 8 periplasm

Source identifiers: BiGG TETDHpp2
MetaNetX MNXR104780
